# bone morphogenetic protein 8
KEGG ortholog K16622
Symbol: BMP8

Pathways
Cytokine-cytokine receptor interaction (map04060)
TGF-beta signaling pathway (map04350)
Hippo signaling pathway (map04390)
Thermogenesis (map04714)

Functional classification
KEGG Orthology (KO) > Brite Hierarchies > Protein families: signaling and cellular processes > Cytokines and neuropeptides
Cytokines and neuropeptides > Cytokines > Transforming growth factors (RSTK binding)

Genes in model organisms
Homo sapiens (human): BMP8A, BMP8B
Mus musculus (house mouse): Bmp8a, Bmp8b
Rattus norvegicus (rat): Bmp8b, Bmp8a
Danio rerio (zebrafish): bmp8a

Cross-references
GO: 0070700

References
Ozkaynak E et al. Osteogenic protein-2. A new member of the transforming growth factor-beta superfamily expressed early in embryogenesis. J Biol Chem 267:25220-7 (1992) PMID:1460021
